N-(octanoyl)-sphing-4-enine-1-phosphate (cpd41422) in ModelSEED biochemistry

formula C26H50NO6P, charge -2; SMILES CCCCCCCCCCCCC/C=C/[C@@H](O)[C@H](COP(=O)([O-])[O-])NC(=O)CCCCCCC; InChIKey VSSNYUXSRXINIP-WRBRXSDHSA-L

Synonyms: (2S,3R,4E)-3-hydroxy-2-(octanoylamino)octadec-4-en-1-yl phosphate; C8:0-C1P(2-); Cer-1-P(d18:1/8:0)(2-); N-octanoylsphing-4-enine 1-phosphate(2-)

ChEBI 85376

Formed in:
- N-(octanoyl)-sphing-4-enine-1-phosphate [inside] <=> N-(octanoyl)-sphing-4-enine-1-phosphate [outside] (rxn52141)
Consumed in:
- H2O + N-(octanoyl)-sphing-4-enine-1-phosphate => Phosphate + N-octanoylsphing-4-enine (rxn55181)